Possible Homo sapiens genes, matched automatically to the figure's text: NFATC1, MT-CO2, ARG1, TAM

Caption: The potential mechanism of P2X7R overexpression causing tumor progression. High expression of P2X7R can alter the infiltration of immune cells in TME, creating an immunosuppressive microenvironment. At the same time, P2X7R also activates intracellular growth promotion pathways such as NFATc1, ERK, Akt, and HIF‐1a. NFATc1: nuclear factor‐activated T cell 1; ERK, extracellular regulated protein kinases; Akt, protein kinase B; HIF‐1a, hypoxia‐inducible factor‐1α; COX<: cyclooxygenase‐2; MDSC, myeloid‐derived suppressor cell; TAM, tumor‐associated macrophages; ARG1, arginase 1; TGF‐β1, transforming growth factor‐β1; ROS, reactive oxygen species; IL‐10, interleukin‐10.
Paper: Purine and purinergic receptors in health and disease. Yanling Ai, et al. MedComm (2020). 2023 Oct;4(5):e359. PMC10484181, F3
Pathway figure: Potential mechanism of P2X7R overexpression causing tumor progression
